Dextran <=> Isomaltose
KEGG reaction R11309

Equation:
Dextran <=> Isomaltose

Compounds:
- Isomaltose (C00252, C12H22O11)
- Dextran (C00372, (C12H20O10)n)

Pathways:
- Starch and sucrose metabolism (map00500)
- Metabolic pathways (map01100)

Enzymes:
- dextranase (EC 3.2.1.11)

Orthologs:
- dextranase (dexA, K05988)
